alpha-L-Fuc-(1->3)-alpha-D-Glc-PP-Und (cpd47449) in ModelSEED biochemistry

formula C67H110O16P2, charge -2, mass 1233.544; SMILES C/C=C(/C)CC/C=C(/C)CC/C=C(/C)CC/C=C(/C)CC/C=C(/C)CC/C=C(/C)CC/C=C(/C)CC/C=C(/C)CC/C=C(\C)CC/C=C(\C)CC/C=C(\C)COP(=O)([O-])OP(=O)([O-])O[C@H]1O[C@H](CO)[C@@H](O)[C@H](O[C@@H]2O[C@@H](C)[C@@H](O)[C@@H](O)[C@@H]2O)[C@H]1O; InChIKey VXJQZKVLEJKXFZ-JVMIEBGKSA-L

Synonyms: alpha-L-fucosyl-(1->3)-alpha-D-glucopyranosyl-diphosphoundecaprenol

MetaCyc CPD0-2660

Formed in:
- alpha-D-glucopyranosyl-diphosphoundecaprenol + GDP-beta-L-fucose <=> GDP + H+ + alpha-L-Fuc-(1->3)-alpha-D-Glc-PP-Und (rxn60240)
Consumed in:
- Acetyl-CoA + alpha-L-Fuc-(1->3)-alpha-D-Glc-PP-Und <=> CoA + 2/3-O-Ac-alpha-L-Fuc-(1->3)-alpha-D-Glc-PP-Und (rxn57294)